a 1-O-alkyl-2-acyl-sn-glycero-3-phosphocholine + a 1,2-diacylglycerol = a 1-O-alkyl-sn-glycero-3-phosphocholine + a triacylglycerol
Rhea reaction RHEA:77759

Participants:
- a 1-O-alkyl-2-acyl-sn-glycero-3-phosphocholine [2-acyl-1-alkyl-sn-glycero-3-phosphocholine]: CHEBI:36702; formula C9H18NO7PR2, charge 0; SMILES *C(=O)O[C@H](CO[1*])COP(=O)([O-])OCC[N+](C)(C)C
- a 1,2-diacylglycerol [1,2-diglyceride]: CHEBI:49172; formula C5H6O5R2, charge 0; SMILES [1*]C(=O)OCC(CO)OC([2*])=O
- a 1-O-alkyl-sn-glycero-3-phosphocholine [1-alkyl-sn-glycero-3-phosphocholine]: CHEBI:30909; formula C8H19NO6PR, charge 0; SMILES *OC[C@@H](O)COP(=O)([O-])OCC[N+](C)(C)C
- a triacylglycerol [triglyceride]: CHEBI:17855; formula C6H5O6R3, charge 0; SMILES [1*]C(=O)OCC(COC([3*])=O)OC([2*])=O
Reaction SMILES (left to right): *C(=O)O[C@H](CO[1*])COP(=O)([O-])OCC[N+](C)(C)C.[1*]C(=O)OCC(CO)OC([2*])=O>>*OC[C@@H](O)COP(=O)([O-])OCC[N+](C)(C)C.[1*]C(=O)OCC(COC([3*])=O)OC([2*])=O
Status: approved, chemically balanced.

Enzymes curated in Swiss-Prot (4 proteins, 4 organisms):
- Homo sapiens (Human): TMEM68, DGAT1/2-independent enzyme synthesizing storage lipids (Q96MH6; physiological direction left-to-right; experimental; PMID:37648867)
- Bos taurus (Bovine): TMEM68, DGAT1/2-independent enzyme synthesizing storage lipids (Q0VCR6; physiological direction left-to-right; by similarity)
- Gallus gallus (Chicken): TMEM68, DGAT1/2-independent enzyme synthesizing storage lipids (Q5ZJD8; physiological direction left-to-right; by similarity)
- Mus musculus (Mouse): Tmem68, DGAT1/2-independent enzyme synthesizing storage lipids (Q9D850; physiological direction left-to-right; by similarity)

Literature: PMID:37648867
